MNXR175715: d-camphor monooxygenase

Reaction: an oxidized putidaredoxin [iron-sulfur] cluster (MNXM12543) + (1R,4R,5R)-5-hydroxycamphor (MNXM1369750) + H2O (WATER) = a reduced putidaredoxin [iron-sulfur] cluster (MNXM163571) + (1R,4R)-camphor (MNXM732948) + O2 (MNXM735438)
Not balanced or not checked.
EC numbers: 1.14.15.1 (camphor 5-monooxygenase)

The same reaction in each source database:
- ModelSEED rxn20737 (d-camphor monooxygenase; (+)-camphor,reduced putidaredoxin:oxygen oxidoreductase (5-hydroxylating); 2-bornanone 5-exo-hydroxylase; D-camphor-exo-hydroxylase; R541-RXN.c; bornanone 5-exo-hydroxylase; camphor 5-exo-hydroxylase; camphor 5-exo-methylene hydroxylase; camphor 5-exohydroxylase; camphor 5-monooxygenase; camphor hydroxylase; camphor methylene hydroxylase; methylene hydroxylase; methylene monooxygenase): O2 + 2 H+ + D-Camphor + Reduced-Putidaredoxins = H2O + (+)-exo-5-Hydroxycamphor + Oxidized-Putidaredoxins
